Reaction: D-alanine (MNXM1105731) + a [SimA non-ribosomal peptide synthase] (MNXM1563123) + ATP (MNXM3) = diphosphate (MNXM11) + a [SimA NRPS]-intermediate 1 (MNXM1563112) + AMP (MNXM728294)
Mass and charge balanced.
Compounds:
- D-alanine (MNXM1105731; chebi:57416), C3H7NO2, charge 0, SMILES C[C@@H]([NH3+])C(=O)[O-]
- a [SimA non-ribosomal peptide synthase] (MNXM1563123; metacycM:SimA-NRPS), C14H25N3O8PS*2, charge -1, SMILES [*]N[C@@H](COP(=O)([O-])OCC(C)(C)[C@@H](O)C(=O)NCCC(=O)NCCS)C([*])=O
- ATP (MNXM3; chebi:30616), C10H12N5O13P3, charge -4, SMILES NC1=NC=NC2=C1N=CN2[C@@H]1O[C@H](COP(=O)([O-])OP(=O)([O-])OP(=O)([O-])[O-])[C@@H](O)[C@H]1O
- diphosphate (MNXM11; chebi:33019), HO7P2, charge -3, SMILES [H]OP(=O)([O-])OP(=O)([O-])[O-]
- a [SimA NRPS]-intermediate 1 (MNXM1563112; metacycM:SimA-Intermediate-1), C17H31N4O9PS*2, charge 0, SMILES [*]N[C@@H](COP(=O)([O-])OCC(C)(C)[C@@H](O)C(=O)NCCC(=O)NCCSC(=O)[C@@H](C)[NH3+])C([*])=O
- AMP (MNXM728294; chebi:456215), C10H12N5O7P, charge -2, SMILES NC1=NC=NC2=C1N=CN2[C@@H]1O[C@H](COP(=O)([O-])[O-])[C@@H](O)[C@H]1O

The same reaction in each source database:
- MetaCyc: ATP + D-alanine + a [SimA non-ribosomal peptide synthase] => a [SimA NRPS]-intermediate 1 + AMP + diphosphate

Names: D-alanine--[D-alanyl-carrier protein] ligase
EC numbers: 6.2.1.54 (D-alanine--[D-alanyl-carrier protein] ligase)
Source identifiers: MetaCyc RXN-23795
MetaNetX MNXR200296
